Myristic Acid
Homo sapiens, Comparative Toxicogenomics Database, MeSH D019814

Myristic Acid binds to protein:
- PPARA (PMID 10403814)

Myristic Acid results in increased expression of mRNA:
- PPARGC1A (PMID 23056435)

Interactions in context:
- ALB protein binds to Myristic Acid (PMID 25451573)
- [ALB protein binds to Myristic Acid] promotes the reaction [ALB protein results in increased reduction of Dithionitrobenzoic Acid] (PMID 25451573)
- [ALB protein binds to Myristic Acid] promotes the reaction [Pyruvaldehyde results in increased oxidation of ALB protein] (PMID 25451573)
- [ALB protein modified form binds to Myristic Acid] which results in decreased reduction of Dithionitrobenzoic Acid (PMID 25451573)
- CYP4Z1 protein results in decreased abundance of Myristic Acid (PMID 22841774)
- HET0016 inhibits the reaction [CYP4Z1 protein results in decreased abundance of Myristic Acid] (PMID 22841774)
- Myristic Acid inhibits the reaction [IYD protein results in increased metabolism of Monoiodotyrosine] (PMID 33352258)

Effects on cell and tissue processes:
- [[Polystyrenes results in increased abundance of Microplastics] which affects metabolic process] which results in decreased abundance of Myristic Acid, in Liver, Epithelial Cells, Cell Line, Transformed (PMID 38065500)
- [Benzalkonium Compounds results in decreased regulation of lipid localization] which results in decreased secretion of Myristic Acid, in Epithelium, Corneal, Cells, Cultured (PMID 29155129)
- [Octoxynol results in decreased regulation of lipid localization] which results in decreased secretion of Myristic Acid, in Epithelium, Corneal, Cells, Cultured (PMID 29155129)
- [Sodium Dodecyl Sulfate results in decreased regulation of lipid localization] which results in decreased secretion of Myristic Acid, in Epithelium, Corneal, Cells, Cultured (PMID 29155129)
